Curated chemical-gene interactions, Comparative Toxicogenomics Database
Organism: Homo sapiens

Effects on cell and tissue processes:
- [[Melatonin co-treated with ortho-topolin riboside] affects alcohol metabolic process] which results in decreased abundance of the compound, in A549 Cells (PMID 38325522)
- [[Melatonin co-treated with ortho-topolin riboside] affects alcohol metabolic process] which results in decreased abundance of the compound, in Lung, Cell Line, Tumor (PMID 38325522)
- [ortho-topolin riboside affects alcohol metabolic process] which results in decreased abundance of the compound, in Lung, Cell Line, Tumor (PMID 38325522)
- [Hydrogen Peroxide affects carbohydrate metabolic process] which results in increased abundance of the compound, in Myocytes, Cardiac, Cell Line, Transformed (PMID 35227738)

Compound: Ribitol (MeSH D012255)
